# The Tmem65 (Tmem65) Family (TC 8.A.205)

Transporter Classification Database family. Class 8: Accessory Factors Involved in Transport; subclass 8.A: Auxiliary transport proteins.

The TMEM65 (TMEM65) Family Tmem65 plays a role in cardiac development and function. It may regulate cardiac conduction and the function of the gap junction protein GJA1 (TC# 1.A.24.1.1). It may also contribute to the stability and proper localization of GJA1 in the cardiac intercalated disk, thereby regulating gap junction communication. It may also regulate mitochondrial respiration and mitochondrial DNA copy number maintenance (Nazli et al. 2017). It is critical for the structure and function of the intercalated discs in mouse hearts (Teng et al. 2022).